enabled by llgl1 Drer
Organism: Danio rerio
Type: Gene Ontology causal activity model
Gene products: llgl1

Activities:
1. activity of llgl1 [mutant phenotype: PMID 32843528]
   is causally upstream of or within atrioventricular valve development [mutant phenotype: PMID 32843528]

2. activity of llgl1 [mutant phenotype: PMID 32843528]
   is causally upstream of or within heart looping [mutant phenotype: PMID 32843528]

3. activity of llgl1 [mutant phenotype: PMID 32843528]
   is causally upstream of or within limb epidermis development [mutant phenotype: PMID 32843528]
Other statements:
- atrioventricular valve development
- heart looping
- limb epidermis development
- llgl1
- molecular_function